aclacinomycin biosynthesis (MetaCyc pathway; reactions matched in BKMS-react)

1. aklavinone + NADP+ = aklaviketone + NADPH + H+
   enzyme: aklaviketone reductase (EC 1.1.1.362)
   note: natural substrates
   ids: KEGG R06682; MetaCyc RXN-14818; BRENDA BR50595
2. dTDP-beta-L-rhodosamine + aklavinone = dTDP + aclacinomycin T
   enzyme: aklavinone 7-L-rhodosaminyltransferase (EC 2.4.1.326)
   note: natural substrates
   ids: KEGG R09331; MetaCyc RXN-14853; BRENDA BR51043
3. S-adenosyl-L-methionine + aklanonate = S-adenosyl-L-homocysteine + methyl aklanonate
   enzyme: aklanonic acid methyltransferase (EC 2.1.1.288)
   note: natural substrates
   ids: KEGG R06680; MetaCyc RXN-14831; BRENDA BR50636
4. dTDP-2-deoxy-beta-L-fucose + aclacinomycin T = dTDP + aclacinomycin S
   enzyme: aclacinomycin-T 2-deoxy-L-fucose transferase (EC 2.4.1.327)
   note: natural substrates
   ids: KEGG R09332; MetaCyc RXN-14852; SABIO-RK 14528; BRENDA BR51044,BS430146
5. 12-Deoxyaklanonic acid + Oxygen <=> Aklanonate + H2O
   enzyme:  (EC 1.13.12)
   note: monooxygenase, aknX, dnr/dauG; natural substrates
   ids: KEGG R06679; MetaCyc RXN-14854
6. propanoyl-CoA + malonyl-CoA + holo acp domain within a [polyketide synthase] + H+ = 3,5,7,9,11,13,15,17,19-nonaoxohenicosanoyl-[acp] + CO2 + coenzyme A
   enzyme:  (EC 2.3.1)
   note: This is a hypothetical reaction, as the exact details have not been published |CITS: [10419974][12399480]|.; natural substrates, generic, polymer, protein
   ids: MetaCyc RXN-14846
7. aclacinomycin S + dTDP-L-rhodinose = aclacinomycin N + dTDP + H+
   enzyme: aclacinomycin-T 2-deoxy-L-fucose transferase (EC 2.4.1.327)
   note: natural substrates
   ids: MetaCyc RXN-14851
8. 9-hydroxy-3,5,7,11,13,15,17,19-octaoxohenicosanoyl-[acp] = 6-[3-hydroxy-2-(3,5,7-trioxononanoyl)phenyl]-3,5-dioxohexanoate + holo acp domain within a [polyketide synthase] + H2O + H+
   enzyme:  (EC 4.2.1)
   note: natural substrates, generic, polymer, protein
   ids: MetaCyc RXN-14874
9. 9-hydroxy-3,5,7,11,13,15,17,19-octaoxohenicosanoyl-[acp] + NADP+ = 3,5,7,9,11,13,15,17,19-nonaoxohenicosanoyl-[acp] + NADPH + H+
   enzyme:  (EC 1.1.1)
   note: natural substrates
   ids: MetaCyc RXN-14875
10. aklaviketone = methyl aklanonate
   enzyme: aklanonic acid methyl ester cyclase (EC 5.5.1.23)
   note: natural substrates
   ids: KEGG R06681; MetaCyc RXN-14844; BRENDA BR50726
11. aclacinomycin N + O2 = aclacinomycin A + H2O2
   enzyme: aclacinomycin-N oxidase (EC 1.1.3.45)
   note: natural substrates
   ids: KEGG R09334; MetaCyc RXN-14689; BRENDA BR50598
12. 6-[3-hydroxy-2-(3,5,7-trioxononanoyl)phenyl]-3,5-dioxohexanoate = 12-deoxyaklanoate + H2O
   enzyme:  (EC 4.2.1)
   note: natural substrates
   ids: MetaCyc RXN-17998
13. aclacinomycin A + O2 = aclacinomycin Y + H2O2
   enzyme: aclacinomycin-A oxidase (EC 1.3.3.14)
   note: natural substrates
   ids: KEGG R09335; MetaCyc RXN-14688; BRENDA BR50611
Gene names in square brackets are Swiss-Prot proteins with that EC number.